A compound

Properties:
- Formula: C8H11BrN2O2
- Exact mass: 246.0004
- Mol weight: 247.09

Classification:
- Pesticides > Obsolete pesticides > Herbicides > Others

Name of this compound: Isocil
KEGG compound C19108

Cross-references:
- CAS: 314-42-1
- PubChem: 124489780
- ChEBI: 82230
